two-component sensor histidine kinase protein; probable two-component sensor (PA4398)

Organism: Pseudomonas aeruginosa PAO1
Location: Cytoplasmic Membrane
General function: signal transduction, phosphorylation, positive regulation of cell motility, negative regulation of single-species biofilm formation on inanimate substrate
Specific function: signal transducer activity, phosphorelay sensor kinase activity, transferase activity, transferring phosphorus-containing groups

Gene Ontology:
Component: integral component of membrane; membrane
Function: signal transducer activity; phosphorelay sensor kinase activity; transferase activity, transferring phosphorus-containing groups
Process: signal transduction; phosphorylation; positive regulation of cell motility; negative regulation of single-species biofilm formation on inanimate substrate